SynGO synapse annotation of Neto1
GO-CAM causal activity model. Organism: Mus musculus.
Rationale: Fig.8: "Neto1 and Neto2 increase GluK1 receptor surface trafficking and biophysical properties." - "In addition to measuring the size of the peak currents, we also measured the rate of deactivation and desensitization, parameters that might be affected by Neto proteins. Neto1 had no effect on the deactivation of GluK1-mediated currents, but Neto2 did slow deactivation (Figure 8D). By contrast, Neto1 enhanced the rate of desensitization, whereas Neto2 slowed the rate of desensitization (Figure 8E), in agreement with previous results (Copits et al., 2011).". Experimental description: - "The cDNAs of rat GluK1 (gift from Dr. Stephen F. Heinemann), mouse Neto1 (purchased from Open Biosystems) and rat Neto2 (gift from Dr. Susumu Tomita) as well as the Neto1 and Neto2 mutants were subcloned into pCAGGS vector for biolistic transfection." - "Organotypic hippocampal slice cultures were made as previously described (Schnell et al., 2002). Slices from P6-P8 rats ..."

Annotated activities:
1. activity of Neto1 [PMID 26720915]
   part of: obsolete regulation of postsynaptic neurotransmitter receptor activity (occurs in glutamatergic synapse (part of hippocampal formation)) [PMID 26720915]

Gene products: Neto1